Organism: Listeria welshimeri serovar 6b (strain ATCC 35897 / DSM 20650 / CCUG 15529 / CIP 8149 / NCTC 11857 / SLCC 5334 / V8)

Sub-pathway: glycerone phosphate from L-rhamnose
Step 3 of 3: Rhamnulose-1-phosphate aldolase, gene rhaD (lwe0347), UniProt A0AFI3, EC 4.1.2.19
  L-rhamnulose 1-phosphate = (S)-lactaldehyde + dihydroxyacetone phosphate [RHEA:19689]
  Cofactors: Zn(2+)
  Location: Cytoplasm
  Evidence for the pathway: by sequence model

Pathway: L-rhamnose degradation (carbohydrate degradation) in Listeria welshimeri serovar 6b (strain ATCC 35897 / DSM 20650 / CCUG 15529 / CIP 8149 / NCTC 11857 / SLCC 5334 / V8).
